Reaction class: C1y-C2y:*-*:C4a+C5x+C8y-C2b+C5x+C8y; C4a-C2b:O4a+*-*+C2b:C1y-C2y
KEGG reaction class RC01415 (atom-type changes at the reaction centre, the different atoms and the matched atoms)

[Substrate-product pairs]
2-Hydroxy-4-(2-oxo-1,3-dihydro-2H-inden-1-ylidene)but-2-enoic acid / 1-Formyl-2-indanone

[Reactions]
2-Hydroxy-4-(2-oxo-1,3-dihydro-2H-inden-1-ylidene)but-2-enoic acid + H2O <=> 1-Formyl-2-indanone + Pyruvate (R05544)

[Pathways]
Polycyclic aromatic hydrocarbon degradation (rn00624)
Microbial metabolism in diverse environments (rn01120)
